Organism: Encephalitozoon cuniculi (strain GB-M1) (Microsporidian parasite)

Sub-pathway: alpha-D-mannose 1-phosphate from D-fructose 6-phosphate
Step 2 of 2: Phosphomannomutase, gene SEC53 (ECU05_0260), UniProt Q8SVM5, EC 5.4.2.8
  alpha-D-mannose 1-phosphate = D-mannose 6-phosphate [RHEA:11140]
  Location: Cytoplasm

Pathway: GDP-alpha-D-mannose biosynthesis (nucleotide-sugar biosynthesis) in Encephalitozoon cuniculi (strain GB-M1) (Microsporidian parasite).
